(R)-6-[L-2-(2-amino-1,4,5,6-tetrahydro-4-pyrimidinyl)glycine]viomycin (cpd28242) in ModelSEED biochemistry

formula C25H46N13O9, charge 3, mass 669.0; SMILES NC(=O)N/C=C1\NC(=O)[C@H](CO)NC(=O)[C@H](CO)NC(=O)[C@@H](NC(=O)C[C@@H]([NH3+])CCC[NH3+])CNC(=O)[C@H]([C@H]2CC[NH+]=C(N)N2)NC1=O; InChIKey IJLXXTHFOUHWGE-XGRXGJMSSA-Q

Synonyms: tuberactinomycin O

MetaCyc TUBERACTINOMYCIN-O

Formed in:
- H2O [inside] + ATP [inside] + (R)-6-[L-2-(2-amino-1,4,5,6-tetrahydro-4-pyrimidinyl)glycine]viomycin [inside] => ADP [inside] + Phosphate [inside] + H+ [inside] + (R)-6-[L-2-(2-amino-1,4,5,6-tetrahydro-4-pyrimidinyl)glycine]viomycin [outside] (rxn18893, EC 3.6.3.44)